# PPIL1 mutation
KEGG variant 51645v1, Homo sapiens
Type: Loss of function
Gene: PPIL1  peptidyl-prolyl cis-trans isomerase-like 1

Variations:
- mutations; OmimVar: 601301

Networks:
- Spliceosome (nt06547)

Diseases:
- Pontocerebellar hypoplasia (H00897)

References:
- Chai G et al. Mutations in Spliceosomal Genes PPIL1 and PRP17 Cause Neurodegenerative Pontocerebellar Hypoplasia with Microcephaly. Neuron 109:241-256.e9 (2021) doi:10.1016/j.neuron.2020.10.035
